Reaction: D-glucose + D-glucose 1,6-bisphosphate = 2 D-glucopyranose 1-phosphate
Mass and charge balanced.
Compounds:
- D-glucose (MNXM1364061; chebi:4167), C6H12O6, charge 0, SMILES OC[C@H]1OC(O)[C@H](O)[C@@H](O)[C@@H]1O
- D-glucose 1,6-bisphosphate (MNXM7242; chebi:58232), C6H10O12P2, charge -4, SMILES O=C[C@H](OP(=O)([O-])[O-])[C@@H](O)[C@H](O)[C@H](O)COP(=O)([O-])[O-]
- D-glucopyranose 1-phosphate (MNXM1364212; chebi:57629), C6H11O9P, charge -2, SMILES O=P([O-])([O-])OC1O[C@H](CO)[C@@H](O)[C@H](O)[C@H]1O

The same reaction in each source database:
- Rhea: 2 D-glucopyranose 1-phosphate = D-glucose 1,6-bisphosphate + D-glucose

Names: glucose-1-phosphate phosphodismutase
EC numbers: 2.7.1.41 (glucose-1-phosphate phosphodismutase)
Source identifiers: Rhea 16397
MetaNetX MNXR165800
